# PKMYT1 (protein kinase, membrane associated tyrosine/threonine 1)

Organism: Homo sapiens
Source: PhosphoSitePlus kinase-substrate dataset
Notation: residue and position, then seven residues on each side, with modifiable residues in lower case

Substrates (1):
- CDK1 (cyclin dependent kinase 1): T14 IEkIGEGtyGVVykG in Pkinase (in vivo and in vitro); Y15 EkIGEGtyGVVykGR in Pkinase (in vivo and in vitro)
